Organism: Saccharolobus islandicus (strain M.14.25 / Kamchatka #1) (Sulfolobus islandicus)

Member: GTP-dependent dephospho-CoA kinase, gene M1425_1688, UniProt C3MWY7, EC 2.7.1.237
  3'-dephospho-CoA + GTP = GDP + CoA + H(+) [RHEA:61156]
  Evidence for the pathway: by sequence model
Member: 3-methyl-2-oxobutanoate hydroxymethyltransferase, gene panB (M1425_0191), UniProt C3MU48, EC 2.1.2.11
  (6R)-5,10-methylene-5,6,7,8-tetrahydrofolate + 3-methyl-2-oxobutanoate + H2O = 2-dehydropantoate + (6S)-5,6,7,8-tetrahydrofolate [RHEA:11824]
  Cofactors: Mg(2+)
  Location: Cytoplasm
  Function: Catalyzes the reversible reaction in which hydroxymethyl group from 5,10-methylenetetrahydrofolate is transferred onto alpha-ketoisovalerate to form ketopantoate.
  Evidence for the pathway: by sequence model

Pathway: coenzyme A biosynthesis (cofactor biosynthesis) in Saccharolobus islandicus (strain M.14.25 / Kamchatka #1) (Sulfolobus islandicus).
